Drug: Antihemophilic factor (USP)
KEGG drug D02958
Also called: Alphanate (TN)

## Efficacy
* Antihemophilic

## Diseases
* Hemophilia A

## Classification
* USP drug classification > Blood Products and Modifiers > Blood Component Deficiency/ Replacement > Blood Component Deficiency/ Replacement, Hemophilia A > Antihemophilic factor, Human Recombinant

## Cross-references
* PubChem: 17397115
